Organisms with evidence: not recorded in this copy
Source: MetaCyc
The source copy stores no step order; order and directions below are inferred from shared metabolites.

Steps:
1. UDP-α-D-glucose + alpha-Kdo-(2->4)-alpha-Kdo-(2->6)-lipid A (Brucella) => β-Glc-(1→4)-Kdo-(2→4)-Kdo-(2→6)-[lipid A] (Brucella) + UDP + H+ (EC 2.4.1.-)
   enzyme: UDP-Glu:alpha-Kdo-(2->4)-alpha-Kdo-(2->6)-[lipid A] beta-(1,4)-glucosyltransferase, gene not recorded
2. GDP-α-D-mannose + β-Glc-(1→4)-Kdo-(2→4)-Kdo-(2→6)-[lipid A] (Brucella) => β-Glc-(1→4)-Kdo-(2→4)-[α-Man-(1→5)]-Kdo-(2→6)-[lipid A] (Brucella) + GDP + H+ (EC 2.4.1.-)
   enzyme: GDP-Man:beta-Glc-(1,4)-Kdo-(2,4)-[alpha-Man-(1,5)]-Kdo-(2,6)-[lipid A] alpha-(1,5)-mannosyltransferase, gene not recorded
3. UDP-α-D-glucosamine + β-Glc-(1→4)-Kdo-(2→4)-[α-Man-(1→5)]-Kdo-(2→6)-[lipid A] (Brucella) => beta-Glc-(1->4)-Kdo-(2->4)-[beta-GlcN-(1->3)-alpha-Man-(1->5)]-Kdo-(2->6)-[lipid A] (Brucella) + UDP + H+ (EC 2.4.1.-)
   enzyme: UDP-GlcN:beta-Glc-(1,4)-Kdo-(2,4)-[alpha-Man-(1,5)]-Kdo-(2,6)-[lipid A] beta-(1,3)-glucosaminyltransferase, gene not recorded
4. UDP-α-D-glucosamine + beta-Glc-(1->4)-Kdo-(2->4)-[beta-GlcN-(1->3)-alpha-Man-(1->5)]-Kdo-(2->6)-[lipid A] (Brucella) => beta-Glc-(1->4)-Kdo-(2->4)-[beta-GlcN-(1->4)-beta-GlcN-(1->3)-alpha-Man-(1->5)]-Kdo-(2->6)-[lipid A] (Brucella) + UDP + H+ (EC 2.4.1.-)
   enzyme: UDP-GlcN:beta-Glc-(1,4)-Kdo-(2,4)-[beta-GlcN-(1,3)-alpha-Man-(1,5)]-Kdo-(2,6)-[lipid A] beta-(1,4)-glucosaminyltransferase, gene not recorded
5. UDP-α-D-glucosamine + beta-Glc-(1->4)-Kdo-(2->4)-[beta-GlcN-(1->4)-beta-GlcN-(1->3)-alpha-Man-(1->5)]-Kdo-(2->6)-[lipid A] (Brucella) => beta-Glc-(1->4)-Kdo-(2->4)-{beta-GlcN-(1->4)-[beta-GlcN-(1->6)]-beta-GlcN-(1->3)-alpha-Man-(1->5)}-Kdo-(2->6)-[lipid A] (Brucella) + UDP + H+ (EC 2.4.1.-)
   enzyme: UDP-GlcN:beta-Glc-(1,4)-Kdo-(2,4)-[beta-GlcN-(1,4)-beta-GlcN-(1,3)-alpha-Man-(1,5)]-Kdo-(2,6)-[lipid A] beta-(1,6)-glucosaminyltransferase, gene not recorded
6. UDP-α-D-glucosamine + beta-Glc-(1->4)-Kdo-(2->4)-{beta-GlcN-(1->4)-[beta-GlcN-(1->6)]-beta-GlcN-(1->3)-alpha-Man-(1->5)}-Kdo-(2->6)-[lipid A] (Brucella) => lipid A-core oligosaccharide (Brucella) + UDP + H+ (EC 2.4.1.-)
   enzyme: UDP-GlcN:beta-Glc-(1,4)-Kdo-(2,4)-{beta-GlcN-(1,4)-[beta-GlcN-(1,6)]-beta-GlcN-(1,3)-alpha-Man-(1,5)}-Kdo-(2,6)-[lipid A] beta-(1,6)-glucosaminyltransferase, gene not recorded
7. lipid A-core oligosaccharide (Brucella) + ATP + H2O => lipid A-core oligosaccharide (Brucella) + ADP + phosphate + H+ (EC 7.5.2.6; transport across a membrane, sides not stored in this copy)
   enzyme: ABC-type lipid A-core oligosaccharide transporter, gene not recorded

Pathway name: lipid A-core biosynthesis (Brucella)

Identifier: PWY2B4Q-8
Pathway class: Lipid A-core Biosynthesis
Expected taxonomic range: Brucella
